Chronic Lymphocytic Leukemia and B and T Cells Differ in Their Response to Cyclic Nucleotide Phosphodiesterase Inhibitors
Chronic Lymphocytic Leukemia and B and T Cells Differ in Their Response to Cyclic Nucleotide Phosphodiesterase Inhibitors. John A. Meyers, et al. J Immunol. ;182(9):5400-5411. PMC2676892, F3

Genes appearing in the second cluster of the rolipram-sensitive ANOVA analysis were connected using Ingenuity Pathway Analysis to cyclic AMP and the cAMP-regulated transcription factors CREM, CREB, and ATF-1. The resulting connections were manually pruned to include genes directly downstream of cAMP, CREB, CREM, or ATF-1. Abbreviations: Amphiregulin (AREG), suppressor of cytokine signaling 3 (SOCS3), dual specificity phosphatase 1 (DUSP1), period homolog 1 (PER1), HMG CoA reductase (HMGCR), orphan nuclear receptor 4A3 (NR4A3), glucose transporter 3 (SLC2A3), glucocorticoid receptor (NR3C1), cytochrome P450 family 51A polypeptide 1 (CYP51A1).

Possible Homo sapiens genes, matched automatically to the figure's text: HMGCR, NR4A3, DUSP1, CREM, FOSL2, SLC2A3, NR4A2, AREG, SOCS3, PDE4A
